Peptidoglycan biosynthesis in Marinomonas mediterranea (strain ATCC 700492 / JCM 21426 / NBRC 103028 / MMB-1)

Class: Cell wall biogenesis

Member: Probable peptidoglycan glycosyltransferase FtsW, gene ftsW (Marme_2523), UniProt F2JVW9, EC 2.4.99.28
  [GlcNAc-(1->4)-Mur2Ac(oyl-L-Ala-gamma-D-Glu-L-Lys-D-Ala-D-Ala)](n)-di-trans,octa-cis-undecaprenyl diphosphate + beta-D-GlcNAc-(1->4)-Mur2Ac(oyl-L-Ala-gamma-D-Glu-L-Lys-D-Ala-D-Ala)-di-trans,octa-cis-undecaprenyl diphosphate = [GlcNAc-(1->4)-Mur2Ac(oyl-L-Ala-gamma-D-Glu-L-Lys-D-Ala-D-Ala)](n+1)-di-trans,octa-cis-undecaprenyl diphosphate + di-trans,octa-cis-undecaprenyl diphosphate + H(+) [RHEA:23708]
  Location: Cell inner membrane; Multi-pass membrane protein
  Function: Peptidoglycan polymerase that is essential for cell division.
  Evidence for the pathway: by sequence model
